Organism: Escherichia coli K-12
EC: 2.1.1.163; 2.1.1.201

## Function
Involved in methyltransferase activity. Methyltransferase required for the conversion of dimethylmenaquinone (DMKH2) to menaquinone (MKH2) and the conversion of 2-polyprenyl-6-methoxy-1,4-benzoquinol (DDMQH2) to 2-polyprenyl-3-methyl-6-methoxy-1,4-benzoquinol (DMQH2).

## Reactions catalysed
 2-methoxy-6-all trans-octaprenyl-2-methoxy-1,4-benzoquinol + S-Adenosylmethionine => S-Adenosylhomocysteine + Hydrogen Ion + 6-Methoxy-3-methyl-2-all-trans-octaprenyl-1,4-benzoquinol
2-Demethylmenaquinol 8 + S-Adenosylmethionine => Hydrogen Ion + S-Adenosylhomocysteine + Menaquinol 8
 2-methoxy-6-all trans-octaprenyl-2-methoxy-1,4-benzoquinol + S-Adenosylmethionine => 2-Octaprenyl-3-methyl-6-methoxy-1,4-benzoquinol  + S-Adenosylhomocysteine + Hydrogen Ion

Enzyme or complex: bifunctional 2-octaprenyl-6-methoxy-1,4-benzoquinone methylase and S-adenosylmethionine:2-DMK methyltransferase (Ubiquinone/menaquinone biosynthesis methyltransferase ubiE, ubiE, UniProt P0A887)